Lipid A palmitoyltransferase PagP (gene PAGP, UniProt C7BTJ1, HMDBP13722); also called Lipid A acylation protein

Organism: Photorhabdus asymbiotica subsp. asymbiotica ATCC 43949
EC: 2.3.1.251
Specific function: Transfers a palmitate residue from the sn-1 position of a phospholipid to the N-linked hydroxymyristate on the proximal unit of lipid A or its precursors.
Domains: PagP (PF07017)

Associated metabolites:
Lipid IVA

Pathways:
Cationic antimicrobial peptide (CAMP) resistance (map01503); Lipopolysaccharide biosynthesis (map00540)

Gene Ontology:
Biological process: lipid A biosynthetic process
Cellular component: cell outer membrane
Molecular function: O-palmitoyltransferase activity

References:
PMID 19583835